Molybdopterin biosynthesis in Saccharolobus islandicus (strain L.S.2.15 / Lassen #1) (Sulfolobus islandicus)

Class: Cofactor biosynthesis

Member: Probable GTP 3',8-cyclase, gene moaA (LS215_1881), UniProt C3MR64, EC 4.1.99.22
  GTP + AH2 + S-adenosyl-L-methionine = (8S)-3',8-cyclo-7,8-dihydroguanosine 5'-triphosphate + 5'-deoxyadenosine + L-methionine + A + H(+) [RHEA:49576]
  Cofactors: [4Fe-4S] cluster
  Evidence for the pathway: by sequence model
